PPP6R1: innate immunity interactions
Curated in InnateDB. Organism: Homo sapiens.

PPP6R1 physically interacts with NFKBIE (physical interaction; NFKBIE dna). anti tag coimmunoprecipitation, kidney cell line, PMID 16769727
PPP6R1 physically interacts with PPP6C (physical interaction). anti tag coimmunoprecipitation, kidney cell line, PMID 16769727